Cross-talk between TCR and TGFB signaling networks
TGFβ1 and Treg cells: alliance for tolerance. Ramireddy Bommireddy, et al. Trends Mol Med. ;13(11):492-501. PMC2805009, F1

Cross-talk between TCR and TGFβ signaling networks. TCR activation on recognition of MHC–Ag complexes on APCs leads to the phosphorylation of ZAP70, PLCγ and Lck. PLCγ hydrolyses PIP2 to generate DAG and IP3. DAG binds to and activates PKC, whereas IP3 binds to its receptor on the endoplasmic reticulum (ER) and releases Ca2+ into cytoplasm. Activated PKC activates NF-κB by degrading I-κB through phosphorylation. Increased cytosolic Ca2+ leads to the activation of calcineurin (CN), which, in turn, activates NF-AT through dephosphorylation. Active NF-κB and NF-AT translocate to the nucleus and induce the gene transcription that is required for the T-cell response. Co-stimulatory signals through CD28 activate the JNK/p38 MAPK pathway, which activates AP-1 (FOS/JUN). CD28 co-stimulatory signals inhibit Cblb, which is a negative regulator of TCR signals. Signaling through CD28 activates AKT, which, in turn, inhibits SMAD2/3 phosphorylation. Co-stimulatory signaling through CTLA-4, which is a negative regulator of TCR signaling, induces Cblb. TGFβ-receptor signaling activates SMAD2/3 through phosphorylation. Activated SMAD2/3 binds to SMAD4 and the complex translocates to the nucleus. FOXP3 inhibits SMAD7, which is an inhibitory SMAD that inhibits TGFβ signaling. CBL-B also mediates TGFβ signaling in Foxp3 induction. CD25 is the α subunit of the high-affinity receptor for the IL-2 complex and IL-2 is essential for TGFβ1-mediated induction of FOXP3. FKBP12, which is associated with the TGFβ receptor, is released on ligand binding. FKBP12 binds to the IP3 receptor and modulates Ca2+ release from ER.

Text mining of the figure suggests these Homo sapiens genes: CD4, CD28, SMAD2, SMAD3, SMAD7, IL2RA, SMAD4, JUN, FOS, FOXP3
